MNXR200171: reaction in the MetaNetX namespace

Reaction: 9-deoxo-31-O-demethyl-ascomycin + non-ribosomal peptide synthase FkbP = 1-[(4R,6S,7R,8S,10S,12E,14R,17S,18S,19S,20E)-21-[(3R,4R)-3,4-dihydroxycyclohexyl]-14-ethyl-7,17,19-trihydroxy-6,8-dimethoxy-4,10,12,18,20-pentamethyl-3,15-dioxohenicosa-12,20-dienoyl]piperidine-2-carboxy-[non-ribosomal peptide synthase FkbP]
Mass and charge balanced.
Compounds:
- 9-deoxo-31-O-demethyl-ascomycin (MNXM1559949; metacycM:CPD-26183), C42H69NO11, charge 0, SMILES CC[C@@H]1/C=C(\C)C[C@H](C)C[C@H](OC)[C@H]2O[C@@](O)(CC(=O)N3CCCC[C@H]3C(=O)O[C@H](/C(C)=C/[C@@H]3CC[C@@H](O)[C@H](O)C3)[C@H](C)[C@@H](O)CC1=O)[C@H](C)C[C@@H]2OC
- non-ribosomal peptide synthase FkbP (MNXM1562879; metacycM:FkbP-NRPS), C14H25N3O8PS*2, charge -1, SMILES [*]N[C@@H](COP(=O)([O-])OCC(C)(C)[C@@H](O)C(=O)NCCC(=O)NCCS)C([*])=O
- 1-[(4R,6S,7R,8S,10S,12E,14R,17S,18S,19S,20E)-21-[(3R,4R)-3,4-dihydroxycyclohexyl]-14-ethyl-7,17,19-trihydroxy-6,8-dimethoxy-4,10,12,18,20-pentamethyl-3,15-dioxohenicosa-12,20-dienoyl]piperidine-2-carboxy-[non-ribosomal peptide synthase FkbP] (MNXM1562880; metacycM:FkbP-Product), C56H94N4O19PS*2, charge -1, SMILES [*]N[C@@H](COP(=O)([O-])OCC(C)(C)[C@@H](O)C(=O)NCCC(=O)NCCSC(=O)C1CCCCN1C(=O)CC(=O)[C@H](C)C[C@H](OC)[C@H](O)[C@H](C[C@@H](C)C/C(C)=C/[C@@H](CC)C(=O)C[C@H](O)[C@H](C)[C@H](O)/C(C)=C/[C@@H]1CC[C@@H](O)[C@H](O)C1)OC)C([*])=O

The same reaction in each source database:
- MetaCyc RXN-23628: 1-[(4R,6S,7R,8S,10S,12E,14R,17S,18S,19S,20E)-21-[(3R,4R)-3,4-dihydroxycyclohexyl]-14-ethyl-7,17,19-trihydroxy-6,8-dimethoxy-4,10,12,18,20-pentamethyl-3,15-dioxohenicosa-12,20-dienoyl]piperidine-2-carboxy-[non-ribosomal peptide synthase FkbP] => 9-deoxo-31-O-demethyl-ascomycin + non-ribosomal peptide synthase FkbP
